# phx1 regulon

Organism: Schizosaccharomyces pombe
Source: Gene Ontology annotations (PomBase)

Activated targets (2):
- pdc202 (SPAC13A11.06), pyruvate decarboxylase: target of DNA-binding transcription activator activity, RNA polymerase II-specific, experiment, during or as part of cellular response to starvation, PMID 25102102
- pdc201 (SPAC3G9.11c), pyruvate decarboxylase: target of DNA-binding transcription activator activity, RNA polymerase II-specific, experiment, during or as part of cellular response to starvation, PMID 25102102

Targets with no stated sign (72):
- ppk1 (SPAC110.01), serine/threonine protein kinase Ppk1: target of RNA polymerase II cis-regulatory region sequence-specific DNA binding, high-throughput direct assay, PMID 40015273
- SPOM_SPAC110.06 (SPAC110.06), uncharacterized protein: target of RNA polymerase II cis-regulatory region sequence-specific DNA binding, high-throughput direct assay, PMID 40015273
- SPOM_SPAC17A2.10C (SPAC17A2.10c), uncharacterized protein: target of RNA polymerase II cis-regulatory region sequence-specific DNA binding, high-throughput direct assay, PMID 40015273
- SPOM_SPAC17A2.11 (SPAC17A2.11), uncharacterized protein: target of RNA polymerase II cis-regulatory region sequence-specific DNA binding, high-throughput direct assay, PMID 40015273
- plb1 (SPAC1A6.04c), lysophospholipase 1: target of RNA polymerase II cis-regulatory region sequence-specific DNA binding, high-throughput direct assay, PMID 40015273
- SPOM_SPAC22F8.03C (SPAC22F8.03c), uncharacterized protein: target of RNA polymerase II cis-regulatory region sequence-specific DNA binding, high-throughput direct assay, PMID 40015273
- ddr48 (SPAC23H3.15c), protein Ddr48: target of RNA polymerase II cis-regulatory region sequence-specific DNA binding, high-throughput direct assay, PMID 40015273
- SPOM_SPAC24H6.13 (SPAC24H6.13), Ca(2+) transporter: target of RNA polymerase II cis-regulatory region sequence-specific DNA binding, high-throughput direct assay, PMID 40015273
- SPOM_SPAC26F1.11 (SPAC26F1.11), uncharacterized protein: target of RNA polymerase II cis-regulatory region sequence-specific DNA binding, high-throughput direct assay, PMID 40015273
- SPOM_SPAC27D7.11C (SPAC27D7.11c), But2 family protein: target of RNA polymerase II cis-regulatory region sequence-specific DNA binding, high-throughput direct assay, PMID 40015273
- eta2 (SPAC31G5.10), RNA polymerase I termination factor, Myb family Eta2: target of RNA polymerase II cis-regulatory region sequence-specific DNA binding, high-throughput direct assay, PMID 40015273
- dbl4 (SPAC328.02), ubiquitin-protein ligase: target of RNA polymerase II cis-regulatory region sequence-specific DNA binding, high-throughput direct assay, PMID 40015273
- tps1 (SPAC328.03), alpha,alpha-trehalose-phosphate synthase (UDP-forming): target of RNA polymerase II cis-regulatory region sequence-specific DNA binding, high-throughput direct assay, PMID 40015273
- SPOM_SPAC32A11.02C (SPAC32A11.02c), uncharacterized protein: target of RNA polymerase II cis-regulatory region sequence-specific DNA binding, high-throughput direct assay, PMID 40015273
- hxk2 (SPAC4F8.07c), hexokinase 2: target of RNA polymerase II cis-regulatory region sequence-specific DNA binding, high-throughput direct assay, PMID 40015273
- mug114 (SPAC4F8.08), protein mug114: target of RNA polymerase II cis-regulatory region sequence-specific DNA binding, high-throughput direct assay, PMID 40015273
- puf5 (SPAC4G8.03c), pumilio family RNA-binding protein Puf5: target of RNA polymerase II cis-regulatory region sequence-specific DNA binding, high-throughput direct assay, PMID 40015273
- mug115 (SPAC56F8.14c), protein mug115: target of RNA polymerase II cis-regulatory region sequence-specific DNA binding, high-throughput direct assay, PMID 40015273
- SPOM_SPAC56F8.15 (SPAC56F8.15), uncharacterized protein: target of RNA polymerase II cis-regulatory region sequence-specific DNA binding, high-throughput direct assay, PMID 40015273
- acp2 (SPAC631.01c), F-actin-capping protein beta subunit acp2: target of RNA polymerase II cis-regulatory region sequence-specific DNA binding, high-throughput direct assay, PMID 40015273
- bdf2 (SPAC631.02), bromodomain-containing protein: target of RNA polymerase II cis-regulatory region sequence-specific DNA binding, high-throughput direct assay, PMID 40015273
- mug153 (SPACUNK4.19), protein mug153: target of RNA polymerase II cis-regulatory region sequence-specific DNA binding, high-throughput direct assay, PMID 40015273
- pfl2 (SPAPB15E9.01c), protein Pfl2: target of RNA polymerase II cis-regulatory region sequence-specific DNA binding, high-throughput direct assay, PMID 40015273
- fhn1 (SPBC1685.13), eisosome assembly protein Fhn1: target of RNA polymerase II cis-regulatory region sequence-specific DNA binding, high-throughput direct assay, PMID 40015273
- SPOM_SPBC19C7.04C (SPBC19C7.04c), uncharacterized protein: target of RNA polymerase II cis-regulatory region sequence-specific DNA binding, high-throughput direct assay, PMID 40015273
- tdh1 (SPBC32F12.11), glyceraldehyde-3-phosphate dehydrogenase Tdh1: target of RNA polymerase II cis-regulatory region sequence-specific DNA binding, high-throughput direct assay, PMID 40015273
- nep2 (SPBC32H8.02c), NEDD8 protease Nep2: target of RNA polymerase II cis-regulatory region sequence-specific DNA binding, high-throughput direct assay, PMID 40015273
- SPOM_SPBC32H8.15 (SPBC32H8.15), uncharacterized protein: target of RNA polymerase II cis-regulatory region sequence-specific DNA binding, high-throughput direct assay, PMID 40015273
- SPOM_SPBC36.02C (SPBC36.02c), spermidine family transporter: target of RNA polymerase II cis-regulatory region sequence-specific DNA binding, high-throughput direct assay, PMID 40015273
- hsp16 (SPBC3E7.02c), heat shock protein Hsp16: target of RNA polymerase II cis-regulatory region sequence-specific DNA binding, high-throughput direct assay, PMID 40015273
- mug147 (SPBC56F2.06), protein mug147: target of RNA polymerase II cis-regulatory region sequence-specific DNA binding, high-throughput direct assay, PMID 40015273
- SPOM_SPBTRNAGLU.08 (SPBTRNAGLU.08), tRNA-Glu: target of RNA polymerase II cis-regulatory region sequence-specific DNA binding, high-throughput direct assay, PMID 40015273
- SPOM_SPCC1235.01 (SPCC1235.01), uncharacterized protein: target of RNA polymerase II cis-regulatory region sequence-specific DNA binding, high-throughput direct assay, PMID 40015273
- sap1 (SPCC1672.02c), switch-activating protein Sap1: target of RNA polymerase II cis-regulatory region sequence-specific DNA binding, high-throughput direct assay, PMID 40015273
- mpf2 (SPCC1682.08c), meiotic pumilio family RNA-binding protein Mpf2: target of RNA polymerase II cis-regulatory region sequence-specific DNA binding, high-throughput direct assay, PMID 40015273
- SPOM_SPCC417.15 (SPCC417.15), uncharacterized protein: target of RNA polymerase II cis-regulatory region sequence-specific DNA binding, high-throughput direct assay, PMID 40015273
- SPOM_SPCC417.16 (SPCC417.16), NADH:ubiquinone reductase complex subunit: target of RNA polymerase II cis-regulatory region sequence-specific DNA binding, high-throughput direct assay, PMID 40015273
- duc1 (SPCC594.01), protein duc1: target of RNA polymerase II cis-regulatory region sequence-specific DNA binding, high-throughput direct assay, PMID 40015273
- SPOM_SPCC794.04C (SPCC794.04c), transporter: target of RNA polymerase II cis-regulatory region sequence-specific DNA binding, high-throughput direct assay, PMID 40015273
- SPOM_SPCC794.16 (SPCC794.16), uncharacterized protein: target of RNA polymerase II cis-regulatory region sequence-specific DNA binding, high-throughput direct assay, PMID 40015273
- SPOM_SPNCRNA.1054 (SPNCRNA.1054), ncRNA: target of RNA polymerase II cis-regulatory region sequence-specific DNA binding, high-throughput direct assay, PMID 40015273
- SPOM_SPNCRNA.1116 (SPNCRNA.1116), ncRNA: target of RNA polymerase II cis-regulatory region sequence-specific DNA binding, high-throughput direct assay, PMID 40015273
- SPOM_SPNCRNA.1133 (SPNCRNA.1133), ncRNA: target of RNA polymerase II cis-regulatory region sequence-specific DNA binding, high-throughput direct assay, PMID 40015273
- SPOM_SPNCRNA.1136 (SPNCRNA.1136), ncRNA: target of RNA polymerase II cis-regulatory region sequence-specific DNA binding, high-throughput direct assay, PMID 40015273
- SPOM_SPNCRNA.1165 (SPNCRNA.1165), ncRNA: target of RNA polymerase II cis-regulatory region sequence-specific DNA binding, high-throughput direct assay, PMID 40015273
- SPOM_SPNCRNA.1218 (SPNCRNA.1218), ncRNA: target of RNA polymerase II cis-regulatory region sequence-specific DNA binding, high-throughput direct assay, PMID 40015273
- SPOM_SPNCRNA.1389 (SPNCRNA.1389), ncRNA: target of RNA polymerase II cis-regulatory region sequence-specific DNA binding, high-throughput direct assay, PMID 40015273
- SPOM_SPNCRNA.1390 (SPNCRNA.1390), ncRNA: target of RNA polymerase II cis-regulatory region sequence-specific DNA binding, high-throughput direct assay, PMID 40015273
- SPOM_SPNCRNA.1460 (SPNCRNA.1460), ncRNA: target of RNA polymerase II cis-regulatory region sequence-specific DNA binding, high-throughput direct assay, PMID 40015273
- SPOM_SPNCRNA.1540 (SPNCRNA.1540), ncRNA: target of RNA polymerase II cis-regulatory region sequence-specific DNA binding, high-throughput direct assay, PMID 40015273
- SPOM_SPNCRNA.1542 (SPNCRNA.1542), ncRNA: target of RNA polymerase II cis-regulatory region sequence-specific DNA binding, high-throughput direct assay, PMID 40015273
- SPOM_SPNCRNA.1553 (SPNCRNA.1553), ncRNA: target of RNA polymerase II cis-regulatory region sequence-specific DNA binding, high-throughput direct assay, PMID 40015273
- SPOM_SPNCRNA.1554 (SPNCRNA.1554), ncRNA: target of RNA polymerase II cis-regulatory region sequence-specific DNA binding, high-throughput direct assay, PMID 40015273
- SPOM_SPNCRNA.1645 (SPNCRNA.1645), ncRNA: target of RNA polymerase II cis-regulatory region sequence-specific DNA binding, high-throughput direct assay, PMID 40015273
- SPOM_SPNCRNA.200 (SPNCRNA.200), ncRNA: target of RNA polymerase II cis-regulatory region sequence-specific DNA binding, high-throughput direct assay, PMID 40015273
- SPOM_SPNCRNA.253 (SPNCRNA.253), ncRNA: target of RNA polymerase II cis-regulatory region sequence-specific DNA binding, high-throughput direct assay, PMID 40015273
- prl26 (SPNCRNA.26), ncRNA: target of RNA polymerase II cis-regulatory region sequence-specific DNA binding, high-throughput direct assay, PMID 40015273
- prl32 (SPNCRNA.32), ncRNA: target of RNA polymerase II cis-regulatory region sequence-specific DNA binding, high-throughput direct assay, PMID 40015273
- SPOM_SPNCRNA.466 (SPNCRNA.466), ncRNA: target of RNA polymerase II cis-regulatory region sequence-specific DNA binding, high-throughput direct assay, PMID 40015273
- SPOM_SPNCRNA.529 (SPNCRNA.529), ncRNA: target of RNA polymerase II cis-regulatory region sequence-specific DNA binding, high-throughput direct assay, PMID 40015273
- SPOM_SPNCRNA.540 (SPNCRNA.540), ncRNA: target of RNA polymerase II cis-regulatory region sequence-specific DNA binding, high-throughput direct assay, PMID 40015273
- SPOM_SPNCRNA.579 (SPNCRNA.579), ncRNA: target of RNA polymerase II cis-regulatory region sequence-specific DNA binding, high-throughput direct assay, PMID 40015273
- SPNCRNA.5824: target of RNA polymerase II cis-regulatory region sequence-specific DNA binding, high-throughput direct assay, PMID 40015273
- SPOM_SPNCRNA.651 (SPNCRNA.651), ncRNA: target of RNA polymerase II cis-regulatory region sequence-specific DNA binding, high-throughput direct assay, PMID 40015273
- SPOM_SPNCRNA.679 (SPNCRNA.679), ncRNA: target of RNA polymerase II cis-regulatory region sequence-specific DNA binding, high-throughput direct assay, PMID 40015273
- SPOM_SPNCRNA.872 (SPNCRNA.872), ncRNA: target of RNA polymerase II cis-regulatory region sequence-specific DNA binding, high-throughput direct assay, PMID 40015273
- SPOM_SPNCRNA.873 (SPNCRNA.873), ncRNA: target of RNA polymerase II cis-regulatory region sequence-specific DNA binding, high-throughput direct assay, PMID 40015273
- SPOM_SPNCRNA.917 (SPNCRNA.917), ncRNA: target of RNA polymerase II cis-regulatory region sequence-specific DNA binding, high-throughput direct assay, PMID 40015273
- SPOM_SPNCRNA.954 (SPNCRNA.954), ncRNA: target of RNA polymerase II cis-regulatory region sequence-specific DNA binding, high-throughput direct assay, PMID 40015273
- SPOM_SPNCRNA.995 (SPNCRNA.995), ncRNA: target of RNA polymerase II cis-regulatory region sequence-specific DNA binding, high-throughput direct assay, PMID 40015273
- SPOM_SPNCRNA.996 (SPNCRNA.996), ncRNA: target of RNA polymerase II cis-regulatory region sequence-specific DNA binding, high-throughput direct assay, PMID 40015273
- lys4 (SPBC1105.02c), homocitrate synthase: target of regulation of transcription by RNA polymerase II, mutant phenotype, PMID 16299000

Regulator gene: SPAC32A11.03c, DNA-binding transcription factor, stationary phase-specific Phx1
